EC 3.7.1.4: phloretin hydrolase

Reaction catalysed:
- phloretin + H2O = phloretate + 1,3,5-trihydroxybenzene + H(+)
Other names: C-acylphenol hydrolase
Comments:
- Also hydrolyzes other C-acylated phenols related to phloretin.
- Isolated from the fungus Aspergillus niger and the bacteria Pantoea agglomerans and Eubacterium ramulus.
Class: Hydrolases (EC 3.-.-.-) > Acting on carbon-carbon bonds (EC 3.7.-.-) > In ketonic substances (EC 3.7.1.-)
Rhea reactions: phloretin + H2O = phloretate + 1,3,5-trihydroxybenzene + H(+) (RHEA:23396)
Cofactors recorded on its proteins: Zn(2+) (2)

Swiss-Prot proteins (2 in 2 organisms):
- Eubacterium ramulus: phy (Q715L4)
- Mycobacteroides abscessus (strain ATCC 19977 / DSM 44196 / CCUG 20993 / CIP 104536 / JCM 13569 / NCTC 13031 / TMC 1543 / L948) (Mycobacterium abscessus): MAB_4487c (B1MK49)
